PWWP3A (Homo sapiens): relations recorded in Comparative Toxicogenomics Database
This database curates links between chemicals and genes. Its gene-to-gene pairs are inferred by rule, often only because both genes are linked to the same chemical, so the cited papers may not show a direct effect.

PWWP3A has its expression controlled by NOG [PMID 27188386]; PPARA [PMID 19710929].
PWWP3A is affected by (+)-catechin [PMID 24763279]; 2,3,7,8-tetrachlorodibenzodioxine [PMID 21570461, 22298810]; 3-methylcholanthrene [PMID 20348232]; Arsenic [PMID 25304211]; Arsenic Trioxide [PMID 22521957]; CGP 52608 [PMID 28238834]; N(alpha)-methyl-L-tryptophan [PMID 31054353]; S-(1,2-dichlorovinyl)-L-cysteine [PMID 35811015]; Zinc deficiency [PMID 18593933]; acrolein [PMID 32699268]; acrylamide [PMID 28959563, 32763439]; all-trans-retinoic acid [PMID 23724009]; alpha-pinene [PMID 32699268]; aristolochic acid A [PMID 33212167]; arsenite(3-) [PMID 23974009]; atrazine [PMID 22378314]; benzo[a]pyrene [PMID 27901495, 32234424]; bisphenol A [PMID 25047013, 25181051, 34947998]; cisplatin [PMID 27392435]; cobalt dichloride [PMID 19376846, 21139344]; copper(II) sulfate [PMID 19549813]; cyclosporin A [PMID 20106945]; dexamethasone [PMID 25047013]; dorsomorphin [PMID 27188386]; hydrogen peroxide [PMID 18951874].
PWWP3A is affected by leflunomide [PMID 28988120]; lipopolysaccharide [PMID 35811015]; methylmercury chloride [PMID 28001369]; ozone [PMID 32699268]; paracetamol [PMID 21420995, 29067470]; pirinixic acid [PMID 19710929]; temozolomide [PMID 31758290]; testosterone enanthate [PMID 17440010]; trichostatin A [PMID 26272509, 27188386]; valproic acid [PMID 23179753, 24383497, 25979313, 26272509, 27188386, 29154799]; volatile organic compound [PMID 32699268].
PWWP3A is in a complex with AHR; RORA.